Curated chemical-gene interactions, Comparative Toxicogenomics Database
Organism: Oryctolagus cuniculus

Interactions in context:
- GSTM1 protein affects the metabolism of the compound (PMID 7733673)

Compound: 1,2-dichloro-4-nitrobenzene (MeSH C028328)
